L-Valine Drug Metabolism Pathway (SMP0145308, PW146976)

Organism: Homo sapiens
Category: Metabolic

Compounds and other labels in the diagram:
L-Valine